Pritchard2002_glycolysis (BioModels BIOMD0000000172)

Organism: Saccharomyces cerevisiae
Publication: PMID 12180966
Annotated as: GO:0006096, KEGG sce00010

from:
Schemes of fluc control in a model of Saccharomyces cerevisiae glycolysis
Pritchard, L and Kell, DB Eur. J. Biochem. 269(2002), 3894-3904.
It represents a modified version of Teusink et al. Eur. J. Biochem. 267(2000), 5313-5329.
The model is a translation from the GEPASI file encoded by Leighton Pritchard.
This version uses the Vmaxes found by the best fit (R1) of Table 1 of the Pritchard and Kell paper and simulates a decrease of external glucose concentration from 100 to 2 mM.
To reproduce the values in table 2 of the publication, set GLCo to 50 mM and compute the steady state.

Compartments: cytosol (size 1) GO:0005829; exterior (size 1) GO:0005576

Species
- Glc(ext): symbol GLCo; in exterior; initial 2; fixed; CHEBI:4167; KEGG C00031
- Glc(int): symbol GLCi; in cytosol; initial 0.0976522; CHEBI:4167; KEGG C00031
- ATP: in cytosol; initial 2.52513; CHEBI:15422; KEGG C00002
- Glu6P: symbol G6P; in cytosol; initial 2.67504; CHEBI:17665; KEGG C00668
- ADP: in cytosol; initial 1.28199; CHEBI:16761; KEGG C00008
- Fru6-P: symbol F6P; in cytosol; initial 0.624976; CHEBI:16084; KEGG C05345
- Fru1,6-P2: symbol F16bP; in cytosol; initial 6.22132; CHEBI:28013; KEGG C05378
- AMP: in cytosol; initial 0.292885; CHEBI:16027; KEGG C00020
- Fru2,6-P2: symbol F26bP; in cytosol; initial 0.02; fixed; CHEBI:28602; KEGG C00665
- glycerone phosphate: symbol DHAP; in cytosol; initial 1.00415; CHEBI:16108; KEGG C00111
- Gra3P: symbol GAP; in cytosol; initial 0.0451809; CHEBI:29052; KEGG C00118
- NAD: in cytosol; initial 1.50329; CHEBI:15846; KEGG C00003
- Gri2,3P2: symbol BPG; in cytosol; initial 0.000736873; CHEBI:16001; KEGG C00236
- NADH: in cytosol; initial 0.0867097; CHEBI:16908; KEGG C00004
- Gri3P: symbol P3G; in cytosol; initial 0.885689; CHEBI:17794; KEGG C00197
- Gri2P: symbol P2G; in cytosol; initial 0.127696; CHEBI:17835; KEGG C00631
- phosphoenolpyruvate: symbol PEP; in cytosol; initial 0.0632352; CHEBI:18021; KEGG C00074
- pyruvate: symbol PYR; in cytosol; initial 1.81531; CHEBI:15361; KEGG C00022
- acetaldehyde: symbol AcAld; in cytosol; initial 0.178141; CHEBI:15343; KEGG C00084
- CO2: in cytosol; initial 1; fixed; CHEBI:16526; KEGG C00011
- ethanol: symbol EtOH; in cytosol; initial 50; fixed; CHEBI:16236; KEGG C00469
- glycerol: symbol Glycerol; in cytosol; initial 0.15; fixed; CHEBI:17754; KEGG C00116
- glycogen: symbol Glycogen; in cytosol; initial 0; fixed; CHEBI:28087; KEGG C00182
- trehalose: symbol Trehalose; in cytosol; initial 0; fixed; CHEBI:16551; KEGG C01083
- succinate: symbol Succinate; in cytosol; initial 0; fixed; CHEBI:30031; KEGG C00042

Reactions
1. glucose transport: Glc(ext) <=> Glc(int)
   rate = Vmax_1 * (GLCo - GLCi) / Kglc_1 / (1 + (GLCo + GLCi) / Kglc_1 + Ki_1 * GLCo * GLCi / Kglc_1^2)
   with Vmax_1 = 97.24, Kglc_1 = 1.1918, Ki_1 = 0.91
   GO:0015758
2. hexokinase: Glc(int) + ATP <=> Glu6P + ADP
   rate = cell * Vmax_2 * (GLCi * ATP / (Kglc_2 * Katp_2) - G6P * ADP / (Kglc_2 * Katp_2 * Keq_2)) / ((1 + GLCi / Kglc_2 + G6P / Kg6p_2) * (1 + ATP / Katp_2 + ADP / Kadp_2))
   with Vmax_2 = 236.7, Kglc_2 = 0.08, Katp_2 = 0.15, Keq_2 = 2000, Kg6p_2 = 30, Kadp_2 = 0.23
   KEGG R02848, EC 2.7.1.1, GO:0004396
3. phosphoglucose isomerase: Glu6P <=> Fru6-P
   rate = cell * Vmax_3 * (G6P / Kg6p_3 - F6P / (Kg6p_3 * Keq_3)) / (1 + G6P / Kg6p_3 + F6P / Kf6p_3)
   with Vmax_3 = 1056, Kg6p_3 = 1.4, Keq_3 = 0.29, Kf6p_3 = 0.3
   KEGG R00771, EC 5.3.1.9, GO:0004347
4. phosphofructosekinase: ATP + Fru6-P => ADP + Fru1,6-P2
   modifiers: AMP (raises the rate), Fru2,6-P2 (raises the rate)
   rate = cell * Vmax_4 * gR_4 * F6P / Kf6p_4 * ATP / Katp_4 * (1 + F6P / Kf6p_4 + ATP / Katp_4 + gR_4 * F6P / Kf6p_4 * ATP / Katp_4) / ((1 + F6P / Kf6p_4 + ATP / Katp_4 + gR_4 * F6P / Kf6p_4 * ATP / Katp_4)^2 + L0_4 * ((1 + Ciatp_4 * ATP / Kiatp_4) / (1 + ATP / Kiatp_4))^2 * ((1 + Camp_4 * AMP / Kamp_4) / (1 + AMP / Kamp_4))^2 * ((1 + Cf26_4 * F26bP / Kf26_4 + Cf16_4 * F16bP / Kf16_4) / (1 + F26bP / Kf26_4 + F16bP / Kf16_4))^2 * (1 + Catp_4 * ATP / Katp_4)^2)
   with Vmax_4 = 110, gR_4 = 5.12, Kf6p_4 = 0.1, Katp_4 = 0.71, L0_4 = 0.66, Ciatp_4 = 100, Kiatp_4 = 0.65, Camp_4 = 0.0845, Kamp_4 = 0.0995, Cf26_4 = 0.0174, Kf26_4 = 0.000682, Cf16_4 = 0.397, Kf16_4 = 0.111, Catp_4 = 3
   EC 2.7.1.11, GO:0003872, KEGG R00756
5. fructosebisphosphate aldolase: Fru1,6-P2 <=> glycerone phosphate + Gra3P
   rate = cell * Vmax_5 * (F16bP / Kf16bp_5 - DHAP * GAP / (Kf16bp_5 * Keq_5)) / (1 + F16bP / Kf16bp_5 + DHAP / Kdhap_5 + GAP / Kgap_5 + F16bP * GAP / (Kf16bp_5 * Kigap_5) + DHAP * GAP / (Kdhap_5 * Kgap_5))
   with Vmax_5 = 94.69, Kf16bp_5 = 0.3, Keq_5 = 0.069, Kdhap_5 = 2, Kgap_5 = 2.4, Kigap_5 = 10
   KEGG R01068, EC 4.1.2.13, GO:0004332
6. triosephosphate isomerase: glycerone phosphate <=> Gra3P
   rate = cell * (k1_6 * DHAP - k2_6 * GAP)
   with k1_6 = 450000, k2_6 = 1e+07
   KEGG R01015, EC 5.3.1.1, GO:0004807
7. glyceraldehyde phosphate dehydrogenase: Gra3P + NAD <=> Gri2,3P2 + NADH
   rate = cell * C_7 * (Vmaxf_7 * GAP * NAD / (Kgap_7 * Knad_7) - Vmaxr_7 * BPG * NADH / (Kbpg_7 * Knadh_7)) / ((1 + GAP / Kgap_7 + BPG / Kbpg_7) * (1 + NAD / Knad_7 + NADH / Knadh_7))
   with C_7 = 1, Vmaxf_7 = 1152, Kgap_7 = 0.21, Knad_7 = 0.09, Vmaxr_7 = 6719, Kbpg_7 = 0.0098, Knadh_7 = 0.06
   KEGG R01061, EC 1.2.1.12, GO:0004365
8. 3-phosphoglycerate kinase: ADP + Gri2,3P2 <=> ATP + Gri3P
   rate = cell * Vmax_8 * (Keq_8 * BPG * ADP - P3G * ATP) / (Kp3g_8 * Katp_8) / ((1 + BPG / Kbpg_8 + P3G / Kp3g_8) * (1 + ADP / Kadp_8 + ATP / Katp_8))
   with Vmax_8 = 1288, Keq_8 = 3200, Kp3g_8 = 0.53, Katp_8 = 0.3, Kbpg_8 = 0.003, Kadp_8 = 0.2
   KEGG R01512, EC 2.7.2.3, GO:0004618
9. phosphoglyceromutase: Gri3P <=> Gri2P
   rate = cell * Vmax_9 * (P3G / Kp3g_9 - P2G / (Kp3g_9 * Keq_9)) / (1 + P3G / Kp3g_9 + P2G / Kp2g_9)
   with Vmax_9 = 2585, Kp3g_9 = 1.2, Keq_9 = 0.19, Kp2g_9 = 0.08
   EC 5.4.2.1, GO:0004619, KEGG R01518
10. enolase: Gri2P <=> phosphoenolpyruvate
   rate = cell * Vmax_10 * (P2G / Kp2g_10 - PEP / (Kp2g_10 * Keq_10)) / (1 + P2G / Kp2g_10 + PEP / Kpep_10)
   with Vmax_10 = 201.6, Kp2g_10 = 0.04, Keq_10 = 6.7, Kpep_10 = 0.5
   KEGG R00658, EC 4.2.1.11, GO:0004634
11. pyruvate kinase: ADP + phosphoenolpyruvate <=> ATP + pyruvate
   rate = cell * Vmax_11 * (PEP * ADP / (Kpep_11 * Kadp_11) - PYR * ATP / (Kpep_11 * Kadp_11 * Keq_11)) / ((1 + PEP / Kpep_11 + PYR / Kpyr_11) * (1 + ADP / Kadp_11 + ATP / Katp_11))
   with Vmax_11 = 1000, Kpep_11 = 0.14, Kadp_11 = 0.53, Keq_11 = 6500, Kpyr_11 = 21, Katp_11 = 1.5
   KEGG R00200, EC 2.7.1.40, GO:0004743
12. pyruvate decarboxylase: pyruvate => acetaldehyde + CO2
   rate = cell * Vmax_12 * (PYR / Kpyr_12)^nH_12 / (1 + (PYR / Kpyr_12)^nH_12)
   with Vmax_12 = 857.8, Kpyr_12 = 4.33, nH_12 = 1.9
   KEGG R00636, EC 4.1.1.1, GO:0004737
13. alcohol dehydrogenase: NAD + ethanol <=> NADH + acetaldehyde
   rate = cell * Vmax_13 * (EtOH * NAD / (Ketoh_13 * Kinad_13) - AcAld * NADH / (Ketoh_13 * Kinad_13 * Keq_13)) / (1 + NAD / Kinad_13 + EtOH * Knad_13 / (Kinad_13 * Ketoh_13) + AcAld * Knadh_13 / (Kinadh_13 * Kacald_13) + NADH / Kinadh_13 + EtOH * NAD / (Kinad_13 * Ketoh_13) + NAD * AcAld * Knadh_13 / (Kinad_13 * Kinadh_13 * Kacald_13) + EtOH * NADH * Knad_13 / (Kinad_13 * Kinadh_13 * Ketoh_13) + AcAld * NADH / (Kacald_13 * Kinadh_13) + EtOH * NAD * AcAld / (Kinad_13 * Kiacald_13 * Ketoh_13) + EtOH * AcAld * NADH / (Kietoh_13 * Kinadh_13 * Kacald_13))
   with Vmax_13 = 209.5, Ketoh_13 = 17, Kinad_13 = 0.92, Keq_13 = 6.9e-05, Knad_13 = 0.17, Knadh_13 = 0.11, Kinadh_13 = 0.031, Kacald_13 = 1.11, Kiacald_13 = 1.1, Kietoh_13 = 90
   KEGG R00754, EC 1.1.1.1, GO:0004022
14. ATPase: ATP => ADP
   rate = cell * Katpase_14 * ATP
   with Katpase_14 = 39.5
   GO:0016887
15. AK: 2 ADP <=> ATP + AMP
   rate = cell * (k1_15 * ADP * ADP - k2_15 * ATP * AMP)
   with k1_15 = 45, k2_15 = 100
   EC 2.7.4.3, GO:0004017, KEGG R00127
16. glycerol-3-phosphate dehydrogenase: glycerone phosphate + NADH => NAD + glycerol
   rate = cell * Vmax_16 * (DHAP / Kdhap_16 * NADH / Knadh_16 - Glycerol / Kdhap_16 * NAD / Knadh_16 * 1 / Keq_16) / ((1 + DHAP / Kdhap_16 + Glycerol / Kglycerol_16) * (1 + NADH / Knadh_16 + NAD / Knad_16))
   with Vmax_16 = 47.11, Kdhap_16 = 0.4, Knadh_16 = 0.023, Keq_16 = 4300, Kglycerol_16 = 1, Knad_16 = 0.93
   KEGG R00842, KEGG R07298, EC 3.1.3.21, EC 1.1.1.8, GO:0006114
17. Glycogen_Branch: ATP + Glu6P => ADP + glycogen
   rate = cell * KGLYCOGEN_17
   with KGLYCOGEN_17 = 6
   GO:0005978
18. Trehalose_Branch: ATP + 2 Glu6P => ADP + trehalose
   rate = cell * Ktrehalose_18
   with Ktrehalose_18 = 2.4
   GO:0005992
19. Succinate_Branch: 3 NAD + 2 acetaldehyde => 3 NADH + succinate
   rate = cell * k_19 * AcAld
   with k_19 = 21.4
   GO:0006105